Organism: Rippkaea orientalis (strain PCC 8801 / RF-1) (Cyanothece sp. (strain PCC 8801))

Member: Putative 8-amino-7-oxononanoate synthase, gene bioF (PCC8801_0067), UniProt B7K0L9, EC 2.3.1.47
  6-carboxyhexanoyl-[ACP] + L-alanine + H(+) = (8S)-8-amino-7-oxononanoate + holo-[ACP] + CO2 [RHEA:42288]
  Cofactors: pyridoxal 5'-phosphate
  Function: Catalyzes the decarboxylative condensation of pimeloyl-[acyl-carrier protein] and L-alanine to produce 8-amino-7-oxononanoate (AON), [acyl-carrier protein], and carbon dioxide.

Sub-pathway: biotin from 7,8-diaminononanoate
Step 1 of 2: ATP-dependent dethiobiotin synthetase BioD, gene bioD (PCC8801_2678), UniProt B7K5E6, EC 6.3.3.3
  (7R,8S)-7,8-diammoniononanoate + CO2 + ATP = (4R,5S)-dethiobiotin + ADP + phosphate + 3 H(+) [RHEA:15805]
  (7R,8S)-8-amino-7-(carboxyamino)nonanoate + ATP = (4R,5S)-dethiobiotin + ADP + phosphate + H(+) [RHEA:63684]
  Cofactors: Mg(2+)
  Location: Cytoplasm
  Evidence for the pathway: by sequence model
Step 2 of 2: Biotin synthase, gene bioB (PCC8801_0144), UniProt B7K1U3, EC 2.8.1.6
  (4R,5S)-dethiobiotin + (sulfur carrier)-SH + 2 reduced [2Fe-2S]-[ferredoxin] + 2 S-adenosyl-L-methionine = (sulfur carrier)-H + biotin + 2 5'-deoxyadenosine + 2 L-methionine + 2 oxidized [2Fe-2S]-[ferredoxin] [RHEA:22060]
  Cofactors: [4Fe-4S] cluster, [2Fe-2S] cluster
  Function: Catalyzes the conversion of dethiobiotin (DTB) to biotin by the insertion of a sulfur atom into dethiobiotin via a radical-based mechanism.
  Evidence for the pathway: by sequence model

Pathway: biotin biosynthesis (cofactor biosynthesis) in Rippkaea orientalis (strain PCC 8801 / RF-1) (Cyanothece sp. (strain PCC 8801)).
